Module: Ascorbate degradation, ascorbate => D-xylulose-5P
KEGG module M00550
Class: Pathway modules > Carbohydrate metabolism > Other carbohydrate metabolism

Reaction steps:
Step 1: Ascorbate => L-Ascorbate 6-phosphate. Protein N(pi)-phospho-L-histidine + Ascorbate <=> Protein histidine + L-Ascorbate 6-phosphate (R07671, EC 2.7.1.194); catalysed by ascorbate PTS system EIIA or EIIAB component (ulaC, sgaA, K02821), ascorbate PTS system EIIB component (ulaB, sgaB, K02822), ascorbate PTS system EIIC component (ulaA, sgaT, K03475). Genes: E. coli ulaC, ulaB, ulaA.
Step 2: L-Ascorbate 6-phosphate => 3-Dehydro-L-gulonate 6-phosphate. L-Ascorbate 6-phosphate + H2O <=> 3-Dehydro-L-gulonate 6-phosphate (R07677, EC 3.1.1.-); catalysed by L-ascorbate 6-phosphate lactonase (ulaG, K03476). Genes: E. coli ulaG.
Step 3: 3-Dehydro-L-gulonate 6-phosphate => L-Xylulose 5-phosphate. 3-Dehydro-L-gulonate 6-phosphate + H+ <=> L-Xylulose 5-phosphate + CO2 (R07125, EC 4.1.1.85); catalysed by 3-dehydro-L-gulonate-6-phosphate decarboxylase (ulaD, sgaH, K03078). Genes: E. coli sgbH, ulaD.
Step 4: L-Xylulose 5-phosphate => L-Ribulose 5-phosphate. L-Ribulose 5-phosphate <=> L-Xylulose 5-phosphate (R03244, EC 5.1.3.22); catalysed by L-ribulose-5-phosphate 3-epimerase (ulaE, sgaU, K03079). Genes: E. coli sgbU, ulaE.
Step 5: L-Ribulose 5-phosphate => D-Xylulose 5-phosphate. L-Ribulose 5-phosphate <=> D-Xylulose 5-phosphate (R05850, EC 5.1.3.4); catalysed by L-ribulose-5-phosphate 4-epimerase (araD, ulaF, K03077). Genes: E. coli araD, sgbE, ulaF.

Required orthologs, block by block:
Step 1: complex of ascorbate PTS system EIIA or EIIAB component (ulaC, sgaA, K02821) + ascorbate PTS system EIIB component (ulaB, sgaB, K02822) + ascorbate PTS system EIIC component (ulaA, sgaT, K03475)
Step 2: L-ascorbate 6-phosphate lactonase (ulaG, K03476)
Step 3: 3-dehydro-L-gulonate-6-phosphate decarboxylase (ulaD, sgaH, K03078)
Step 4: L-ribulose-5-phosphate 3-epimerase (ulaE, sgaU, K03079)
Step 5: L-ribulose-5-phosphate 4-epimerase (araD, ulaF, K03077)

Logical definition:
K02821+K02822+K03475 K03476 K03078 K03079 K03077

Organisms with the complete set:
* 682 genomes: Bacteria 679, Other 3
* Including Escherichia coli K-12 MG1655

Pathways:
* Ascorbate and aldarate metabolism (map00053)
* Metabolic pathways (map01100)
* Microbial metabolism in diverse environments (map01120)

References:
* Campos E et al. Regulation of expression of the divergent ulaG and ulaABCDEF operons involved in LaAscorbate dissimilation in Escherichia coli. J Bacteriol 186:1720-8 (2004) doi:10.1128/JB.186.6.1720-1728.2004
